coniferaldehyde
Homo sapiens, Comparative Toxicogenomics Database, MeSH C075384

Coniferaldehyde results in increased expression of mRNA:
- ABCC2, ABCC3, AKR1C1, AKR1C2, AKR1C3, GCLC, GCLM, GSR, HMOX1, TXNRD1 (PMID 26275128)
- MUC5AC (PMID 31944254)

Coniferaldehyde results in increased expression of protein:
- AKR1C1, AKR1C2, HMOX1 (PMID 26275128)

Coniferaldehyde results in increased activity of protein:
- TRPA1 (PMID 23541125)

Interactions in context:
- NFE2L2 mutant form inhibits the reaction [coniferaldehyde results in increased expression of AKR1C1 protein] (PMID 26275128)
- 1-(5-Isoquinolinesulfonyl)-2-Methylpiperazine inhibits the reaction [coniferaldehyde results in increased expression of HMOX1 protein] (PMID 26275128)
- MAPK14 mutant form inhibits the reaction [coniferaldehyde results in increased expression of HMOX1 protein] (PMID 26275128)
- MAPKAPK2 mutant form inhibits the reaction [coniferaldehyde results in increased expression of HMOX1 protein] (PMID 26275128)
- NFE2L2 mutant form inhibits the reaction [coniferaldehyde results in increased expression of HMOX1 protein] (PMID 26275128)
- PKN3 mutant form inhibits the reaction [coniferaldehyde results in increased expression of HMOX1 protein] (PMID 26275128)
- Ro 31-8220 inhibits the reaction [coniferaldehyde results in increased expression of HMOX1 protein] (PMID 26275128)
- SB 203580 inhibits the reaction [coniferaldehyde results in increased expression of HMOX1 protein] (PMID 26275128)
- coniferaldehyde inhibits the reaction [[IFNG protein co-treated with TNF protein] results in increased expression of NOS2 protein] (PMID 27378624)
- coniferaldehyde inhibits the reaction [[IFNG protein co-treated with TNF protein] results in increased phosphorylation of JAK2 protein] (PMID 27378624)
- coniferaldehyde inhibits the reaction [[IFNG protein co-treated with TNF protein] results in increased phosphorylation of STAT1 protein] (PMID 27378624)
- MAPK14 mutant form inhibits the reaction [coniferaldehyde affects the localization of and results in increased phosphorylation of NFE2L2 protein] (PMID 26275128)
- MAPKAPK2 mutant form inhibits the reaction [coniferaldehyde affects the localization of and results in increased phosphorylation of NFE2L2 protein] (PMID 26275128)
- 2-(4-nitrophenyl)-4-(4-fluorophenyl)-5-(4-pyridinyl)-1H-imidazole inhibits the reaction [coniferaldehyde results in increased expression of MUC5AC mRNA] (PMID 31944254)
- A 967079 inhibits the reaction [coniferaldehyde results in increased expression of MUC5AC mRNA] (PMID 31944254)
- coniferaldehyde results in increased expression of and results in increased secretion of MUC5AC protein (PMID 31944254)
- TWS 119 inhibits the reaction [coniferaldehyde results in increased expression of MUC5AC mRNA] (PMID 31944254)
- coniferaldehyde affects the localization of and results in increased phosphorylation of NFE2L2 protein (PMID 26275128)
- PKN3 mutant form inhibits the reaction [coniferaldehyde affects the localization of and results in increased phosphorylation of NFE2L2 protein] (PMID 26275128)

Effects on cell and tissue processes:
- coniferaldehyde inhibits the reaction [tert-Butylhydroperoxide results in increased cell death], in Mouth, Cell Line, Tumor (PMID 26275128)
- zinc protoporphyrin inhibits the reaction [coniferaldehyde inhibits the reaction [tert-Butylhydroperoxide results in increased cell death]], in Mouth, Cell Line, Tumor (PMID 26275128)
- coniferaldehyde inhibits the reaction [Arecoline results in increased cellular response to DNA damage stimulus], in Mouth, Cell Line, Tumor (PMID 26275128)
- coniferaldehyde inhibits the reaction [tert-Butylhydroperoxide results in increased cellular response to DNA damage stimulus], in Mouth, Cell Line, Tumor (PMID 26275128)
- coniferaldehyde inhibits the reaction [[IFNG protein co-treated with TNF protein] results in increased nitric oxide biosynthetic process], in Keratinocytes, Cell Line (PMID 27378624)
- coniferaldehyde inhibits the reaction [Arecoline results in increased reactive oxygen species biosynthetic process], in Mouth, Cell Line, Tumor (PMID 26275128)
- coniferaldehyde inhibits the reaction [tert-Butylhydroperoxide results in increased reactive oxygen species biosynthetic process], in Mouth, Cell Line, Tumor (PMID 26275128)
